GedL, Halogenase (MITE MITE0000480; uniprot UPI0000E2D8B1, genpept EAU31633.1)

Organism: Aspergillus terreus NIH2624
Cluster: geodin (MIBiG BGC0002592)
Cofactors: FAD
GedL performs dichlorination in the geodin biosynthetic pathway to produce intermediate dihydrogeodin

Reaction 1: halogenation. GedL dichlorinates the late-stage aromatic polyketide intermediate sulochrin, to afford dihydrogeodin
  COC(=O)c1cc(O)cc(OC)c1C(=O)c1c(O)cc(C)cc1O => COC(=O)c1cc(O)cc(OC)c1C(=O)c1c(O)c(Cl)c(C)c(Cl)c1O [intermediate]
  reaction SMARTS: [#6:1]-[#6:2]1:[#6:3]:[#6:4](-[#8:12]):[#6:5](-[#6:9](=[#8:10])-[#6:11]2:[#6:13](-[#6:21](=[#8:22])-[#8:23]-[#6:24]):[#6:14]:[#6:15](-[#8:16]):[#6:17]:[#6:18]:2-[#8:19]-[#6:20]):[#6:6](-[#8:8]):[#6:7]:1>>[#6:1]-[#6:2]1:[#6:7](-[Cl]):[#6:6](-[#8:8]):[#6:5](-[#6:9](=[#8:10])-[#6:11]2:[#6:13](-[#6:21](=[#8:22])-[#8:23]-[#6:24]):[#6:14]:[#6:15](-[#8:16]):[#6:17]:[#6:18]:2-[#8:19]-[#6:20]):[#6:4](-[#8:12]):[#6:3]:1-[Cl]
  evidence: Heterologous expression, Knock-out studies; doi:10.1371/journal.pone.0072871

References: doi:10.1371/journal.pone.0072871